EC 2.4.2.4: thymidine phosphorylase (BRENDA) (part 1 of 13)
Reaction: thymidine + phosphate = thymine + 2-deoxy-alpha-D-ribose 1-phosphate
Class: Transferases > Glycosyltransferases > Pentosyltransferases
Synonyms: angiogenic factor platelet-derived endothelial cell growth factor/thymidine phosphorylase, animal growth regulators, blood platelet-derived endothelial cell growth factors, blood platelet-derived endothelial cell growth factor, deoA, deoxythymidine phosphorylase, dthdpase, gliostatin, gliostatins, GLS, HTP, More, PD-ECGF, PD-ECGF/TP, PD-ECGF/TP platelet-derived endothelial cell growth factor, PDECGF, phosphorylase, thymidine, platelet derived endothelial cell growth factor, platelet derived endothelial cell grwoth factor, platelet derived-endothelial cell growth factor, platelet-derived endothelial cell growth factor, platelet-derived endothelial cell growth factor/thymidine phosphorylase, platelet-derived endotherial cell growth factor, pynpase, pyrimidine deoxynucleoside phosphorylase, pyrimidine nucleoside phosphorylase, pyrimidine phosphorylase, TDRPASE, ThdPase, thymidine phosphorylase, thymidine Pi deoxyribosyltransferase, thymidine-orthophosphate deoxyribosyltransferase, thymidine:orthophosphate deoxy-D-ribosyltransferase, Tpase, TYMP
BRENDA pathways: purine metabolism; pyrimidine metabolism
KEGG pathways: Drug metabolism - other enzymes; Purine metabolism; Pyrimidine metabolism
MetaCyc pathways: nucleoside and nucleotide degradation (archaea); purine deoxyribonucleosides degradation I; purine deoxyribonucleosides degradation II; pyrimidine deoxyribonucleosides degradation; pyrimidine ribonucleosides degradation

Protein in Homo sapiens: studied in [Zimmerman 1964a, Sugata 1986, Zimmerman 1964b, Desgranges 1981, Kubilus 1978, el Kouni 1993, de Bruin 2003, Finnis 1993, Liu 1998, Miszczak-Zaborska 1997, Miyadera 1995a, Miyadera 1995b, Sumizawa 1993, Klein 2001, Focher 2001, Yang 2002, Akiyama 2004, De Bruin 2004, Miszczak-Zaborska 2004, Liekens 2004, Kobayashi 2004, Ma 2004, Zhang 2004, Passantino 2005, Temmink 2007]; studied in [Ezaki 2005, van Kuilenburg 2005, Ogiuchi 2008, Jensen 2008, Ijuin 2007, Puglisi 2008, Soong 2008, Andreetta 2008, Koizumi 2008, Ogata 2007, Sakurai 2008, Ikeda 2008, Liekens 2007, Pomeisl 2008a, Bartsch 2007, Graham-Cole 2007, Guarcello 2008, Saif 2007a, Layman 2007, Chen 2008, Stoebner 2008, Jinfeng 2007, Hayashi 2008, Haraguchi 2008, Kobayashi 2007]; studied in [Miyake 2007, Ranieri 2007, Jang 2007, Nencka 2007, Honda 2008, Gunningham 2007, Kocakova 2007, Mazurek 2008, Grierson 2007, Pomeisl 2008b, Panova 2008a, Pomeisl 2007, Bijnsdorp 2008, Han 2007, Tanikawa 2007, Saif 2007b, Hua 2007, Nakajima 2009, Loo 2009, Pula 2009, Birck 2009, Miszczak-Zaborska 2008, Brockenbrough 2009, Bakker 2010, Bronckaers 2009b]; studied in [Chen 2009, Yue 2012, Marak 2011, Marti 2012, Thanasai 2010, Ko 2014, Bera 2013]; normal and tumor tissue [Pizzorno 2002]; recombinant enzyme [McNally 2003]; TYMP (P19971) [Reigan 2005, Norman 2004, Liakakos 2006, El Omari 2006, Jeung 2006, Hirano 2005, Temmink 2006, Meropol 2006, Edwards 2006, Allan 2006, McNally 2007, Liekens 2006, Chujo 2006, Oberemm 2005, Puglisi 2007, Reigan 2008, Fujimoto 2007, Mitsiki 2009, Bronckaers 2009a, Jain 2010, Deves 2014, Tozer 2019, Bajaj 2018, Bera 2016, Zhao 2018]; TYMP (P19971) [Tampellini 2018, Oh 2019, de Moura Sperotto 2019, Oh 2018, Zaman 2019b, Bajaj 2021, Li 2020, Li 2021]
Reaction and mechanism in Homo sapiens: thymidine + phosphate = thymine + 2-deoxy-alpha-D-ribose 1-phosphate (SN2-type catalytic mechanism) [Jain 2010]; thymidine + phosphate = thymine + 2-deoxy-alpha-D-ribose 1-phosphate (sequential random bi-bi mechanism) [Oh 2019]; thymidine + phosphate = thymine + 2-deoxy-alpha-D-ribose 1-phosphate (SN1- and SN2-like transition states are proposed for the hTP-catalyzed reaction, overview) [de Moura Sperotto 2019]

References:
[Zimmerman 1964a] Zimmerman, M.; Seidenberg, J. Deoxyribosyl transfer. I. Thymidine phosphorylase and nucleoside deoxyribosyltransferase in normal and malignant tissues (1964), J. Biol. Chem., 239, 2618-2621.
[Sugata 1986] Sugata, S.; Kono, A.; Hara, Y.; Karube, Y.; Matsushima, Y. Partial purification of a thymidine phosphorylase from human gastric cancer (1986), Chem. Pharm. Bull., 34, 1219-1222.
[Zimmerman 1964b] Zimmerman, M. Deoxyribosyl transfer. II. Nucleoside:pyrimidine deoxyribosyltransferase activity of three partially purified thymidine phosphorylases (1964), J. Biol. Chem., 239, 2622-2627.
[Desgranges 1981] Desgranges, C.; Razaka, G.; Rabaud, M.; Bricaud, H. Catabolism of thymidine in human blood platelets: purification and properties of thymidine phosphorylase (1981), Biochim. Biophys. Acta, 654, 211-218.
[Kubilus 1978] Kubilus, J.; Lee, L.D.; Baden, H.P. Purification of thymidine phosphorylase from human amniochorion (1978), Biochim. Biophys. Acta, 527, 221-228.
[el Kouni 1993] el Kouni, M.H.; el Kouni, M.M.; Naguib, F.N. Differences in activities and substrate specificity of human and murine pyrimidine nucleoside phosphorylases: implications for chemotherapy with 5-fluoropyrimidines (1993), Cancer Res., 53, 3687-3693.
[Pizzorno 2002] Pizzorno, G.; Cao, D.; Leffert, J.J.; Russell, R.L.; Zhang, D.; Handschumacher, R.E. Homeostatic control of uridine and the role of uridine phosphorylase: a biological and clinical update (2002), Biochim. Biophys. Acta, 1587, 133-144.
[de Bruin 2003] de Bruin, M.; Smid, K.; Laan, A.C.; Noordhuis, P.; Fukushima, M.; Hoekman, K.; Pinedo, H.M.; Peters, G.J. Rapid disappearance of deoxyribose-1-phosphate in platelet derived endothelial cell growth factor/thymidine phosphorylase overexpressing cells (2003), Biochem. Biophys. Res. Commun., 301, 675-679.
[Finnis 1993] Finnis, C.; Dodsworth, N.; Pollitt, C.E.; Carr, G.; Sleep, D. Thymidine phosphorylase activity of platelet-derived endothelial cell growth factor is responsible for endothelial cell mitogenicity (1993), Eur. J. Biochem., 212, 201-210.
[Liu 1998] Liu, M.; Cao, D.; Russell, R.; Handschumacher, R.E.; Pizzorno, G. Expression, characterization, and detection of human uridine phosphorylase and identification of variant uridine phosphorolytic activity in selected human tumors (1998), Cancer Res., 58, 5418-5424.
[Miszczak-Zaborska 1997] Miszczak-Zaborska, E.; Wozniak, K. The activity of thymidine phosphorylase obtained from human uterine leiomyomas and studied in the presence of pyrimidine derivatives (1997), Z. Naturforsch. c, 52, 670-675.
[Miyadera 1995a] Miyadera, K.; Dohmae, N.; Takio, K.; Sumizawa, T.; Haraguchi, M.; Furukawa, T.; Yamada, Y.; Akiyama, S. Structural characterization of thymidine phosphorylase purified from human placenta (1995), Biochem. Biophys. Res. Commun., 212, 1040-1045.
[Miyadera 1995b] Miyadera, K.; Sumizawa, T.; Haraguchi, M.; Yoshida, H.; Konstanty, W.; Yamada, Y.; Akiyama, S. Role of thymidine phosphorylase activity in the angiogenic effect of platelet derived endothelial cell growth factor/thymidine phosphorylase (1995), Cancer Res., 55, 1687-1690.
[Sumizawa 1993] Sumizawa, T.; Furukawa, T.; Haraguchi, M.; Yoshimura, A.; Takeyasu, A.; Ishizawa, M.; Yamada, Y.; Akiyama, S. Thymidine phosphorylase activity associated with platelet-derived endothelial cell growth factor (1993), J. Biochem., 114, 9-14.
[Klein 2001] Klein, R.S.; Lenzi, M.; Lim, T.H.; Hotchkiss, K.A.; Wilson, P.; Schwartz, E.L. Novel 6-substituted uracil analogs as inhibitors of the angiogenic actions of thymidine phosphorylase (2001), Biochem. Pharmacol., 62, 1257-1263.
[Focher 2001] Focher, F.; Spadari, S. Thymidine phosphorylase: a two-face janus in anticancer chemotherapy (2001), Curr. Cancer Drug Targets, 1, 141-153.
[Yang 2002] Yang, Q.; Yoshimura, G.; Mori, I.; Sakurai, T.; Kakudo, K. Thymidine phosphorylase and breast carcinoma (2002), Anticancer Res., 22, 2355-2360.
[McNally 2003] McNally, V.A.; Gbaj, A.; Douglas, K.T.; Stratford, I.J.; Jaffar, M.; Freeman, S.; Bryce, R.A. Identification of a novel class of inhibitor of human and Escherichia coli thymidine phosphorylase by in silico screening (2003), Bioorg. Med. Chem. Lett., 13, 3705-3709.
[Akiyama 2004] Akiyama, S.; Furukawa, T.; Sumizawa, T.; Takebayashi, Y.; Nakajima, Y.; Shimaoka, S.; Haraguchi, M. The role of thymidine phosphorylase, an angiogenic enzyme, in tumor progression (2004), Cancer Sci., 95, 851-857.
[De Bruin 2004] De Bruin, M.; Van Capel, T.; Smid, K.; Fukushima, M.; Hoekman, K.; Pinedo, H.M.; Peters, G.J. The effect of fluoropyrimidines with or without thymidine phosphorylase inhibitor on the expression of thymidine phosphorylase (2004), Eur. J. Pharmacol., 491, 93-99.
[Miszczak-Zaborska 2004] Miszczak-Zaborska, E.; Wojcik-Krowiranda, K.; Kubiak, R.; Bienkiewicz, A.; Bartkowiak, J. The activity of thymidine phosphorylase as a new ovarian tumor marker (2004), Gynecol. Oncol., 94, 86-92.
[Liekens 2004] Liekens, S.; Hernandez, A.I.; Ribatti, D.; De Clercq, E.; Camarasa, M.J.; Perez-Perez, M.J.; Balzarini, J. The nucleoside derivative 5'-O-trityl-inosine (KIN59)suppresses thymidine phosphorylase-triggered angiogenesis via a noncompetitive mechanism of action (2004), J. Biol. Chem., 279, 29598-29605.
[Reigan 2005] Reigan, P.; Edwards, P.N.; Gbaj, A.; Cole, C.; Barry, S.T.; Page, K.M.; Ashton, S.E.; Luke, R.W.; Douglas, K.T.; Stratford, I.J.; Jaffar, M.; Bryce, R.A.; Freeman, S. Aminoimidazolylmethyluracil analogues as potent inhibitors of thymidine phosphorylase and their bioreductive nitroimidazolyl prodrugs (2005), J. Med. Chem., 48, 392-402.
[Kobayashi 2004] Kobayashi, M.; Okamoto, K.; Akimori, T.; Tochika, N.; Yoshimoto, T.; Okabayashi, T.; Sugimoto, T.; Araki, K. Localization of thymidine phosphorylase in advanced gastric and colorectal cancer (2004), J. Mol. Histol., 35, 69-74.
[Norman 2004] Norman, R.A.; Barry, S.T.; Bate, M.; Breed, J.; Colls, J.G.; Ernill, R.J.; Luke, R.W.; Minshull, C.A.; McAlister, M.S.; McCall, E.J.; McMiken, H.H.; Paterson, D.S.; Timms, D.; Tucker, J.A.; Pauptit, R.A. Crystal structure of human thymidine phosphorylase in complex with a small molecule inhibitor (2004), Structure, 12, 75-84.
[Ma 2004] Ma, T.; Zhu, Z.G.; Ji, Y.B.; Zhang, Y.; Yu, Y.Y.; Liu, B.Y.; Yin, H.R.; Lin, Y.Z. Correlation of thymidylate synthase, thymidine phosphorylase and dihydropyrimidine dehydrogenase with sensitivity of gastrointestinal cancer cells to 5-fluorouracil and 5-fluoro-2'-deoxyuridine (2004), World J. Gastroenterol., 10, 172-176.
[Zhang 2004] Zhang, J.M.; Mizoi, T.; Shiiba, K.; Sasaki, I.; Matsuno, S. Expression of thymidine phosphorylase by macrophages in colorectal cancer tissues (2004), World J. Gastroenterol., 10, 545-549.
[Liakakos 2006] Liakakos, T.; Troupis, T.; Ghiconti, I.; Triantafyllidis, S.; Macheras, A.; Karatzas, G.; Pavlakis, K. Immunohistochemical localization of thymidine phosphorylase in gastric cancer: is there a role of the differential expression in tumor cells and associated stromal cells? (2006), Anticancer Res., 26, 3899-3904.
[El Omari 2006] El Omari, K.; Bronckaers, A.; Liekens, S.; Perez-Perez, M.J.; Balzarini, J.; Stammers, D.K. Structural basis for non-competitive product inhibition in human thymidine phosphorylase: implications for drug design (2006), Biochem. J., 399, 199-204.
[Jeung 2006] Jeung, H.C.; Che, X.F.; Haraguchi, M.; Zhao, H.Y.; Furukawa, T.; Gotanda, T.; Zheng, C.L.; Tsuneyoshi, K.; Sumizawa, T.; Roh, J.K.; Akiyama, S. Protection against DNA damage-induced apoptosis by the angiogenic factor thymidine phosphorylase (2006), FEBS Lett., 580, 1294-1302.
[Hirano 2005] Hirano, M.; Lagier-Tourenne, C.; Valentino, M.L.; Marti, R.; Nishigaki, Y. Thymidine phosphorylase mutations cause instability of mitochondrial DNA (2005), Gene, 354, 152-156.
[Passantino 2005] Passantino, L.; Patruno, R.; Valerio, P.; Penna, A.; Mazzone, F.; Zito, A.F.; Catalano, V.; Pellecchia, A.; Jirillo, E.; Ranieri, G. Thymidine phosphorylase profiles in nonmalignant and malignant pancreatic tissue. Potential therapeutic role of capecitabine on tumoral and endothelial cells and tumor-infiltrating macrophages (2005), Immunopharmacol. Immunotoxicol., 27, 95-107.
[Temmink 2006] Temmink, O.H.; de Bruin, M.; Laan, A.C.; Turksma, A.W.; Cricca, S.; Masterson, A.J.; Noordhuis, P.; Peters, G.J. The role of thymidine phosphorylase and uridine phosphorylase in (fluoro)pyrimidine metabolism in peripheral blood mononuclear cells (2006), Int. J. Biochem. Cell Biol., 38, 1759-1765.
[Temmink 2007] Temmink, O.H.; de Bruin, M.; Turksma, A.W.; Cricca, S.; Laan, A.C.; Peters, G.J. Activity and substrate specificity of pyrimidine phosphorylases and their role in fluoropyrimidine sensitivity in colon cancer cell lines (2007), Int. J. Biochem. Cell Biol., 39, 565-575.
[Ezaki 2005] Ezaki, T.; Ikegami, T.; Maeda, T.; Yamada, T.; Ishida, T.; Hashizume, M.; Maehara, Y. Prognostic value of thymidine phosphorylase activity in liver tissue adjacent to hepatocellular carcinoma (2005), Int. J. Clin. Oncol., 10, 171-176.
[van Kuilenburg 2005] van Kuilenburg, A.B.; Zoetekouw, L. Determination of thymidine phosphorylase activity by a non-radiochemical assay using reversed-phase high-performance liquid chromatography (2005), J. Chromatogr. B, 820, 271-275.
[Meropol 2006] Meropol, N.J.; Gold, P.J.; Diasio, R.B.; Andria, M.; Dhami, M.; Godfrey, T.; Kovatich, A.J.; Lund, K.A.; Mitchell, E.; Schwarting, R. Thymidine phosphorylase expression is associated with response to capecitabine plus irinotecan in patients with metastatic colorectal cancer (2006), J. Clin. Oncol., 24, 4069-4077.
[Edwards 2006] Edwards, P.N. A kinetic, modeling and mechanistic re-analysis of thymidine phosphorylase and some related enzymes (2006), J. Enzyme Inhib. Med. Chem., 21, 483-499.
[Allan 2006] Allan, A.L.; Gladstone, P.L.; Price, M.L.; Hopkins, S.A.; Juarez, J.C.; Donate, F.; Ternansky, R.J.; Shaw, D.E.; Ganem, B.; Li, Y.; Wang, W.; Ealick, S. Synthesis and evaluation of multisubstrate bicyclic pyrimidine nucleoside inhibitors of human thymidine phosphorylase (2006), J. Med. Chem., 49, 7807-7815.
[McNally 2007] McNally, V.A.; Rajabi, M.; Gbaj, A.; Stratford, I.J.; Edwards, P.N.; Douglas, K.T.; Bryce, R.A.; Jaffar, M.; Freeman, S. Design, synthesis and enzymatic evaluation of 6-bridged imidazolyluracil derivatives as inhibitors of human thymidine phosphorylase (2007), J. Pharm. Pharmacol., 59, 537-547.
[Liekens 2006] Liekens, S.; Balzarini, J.; Hernandez, A.I.; De Clercq, E.; Priego, E.M.; Camarasa, M.J.; Perez-Perez, M.J. Thymidine phosphorylase is noncompetitively inhibited by 5-O-trityl-inosine (KIN59) and related compounds (2006), Nucleosides Nucleotides Nucleic Acids, 25, 975-980.
[Chujo 2006] Chujo, M.; Miura, T.; Kawano, Y.; Miyawaki, M.; Imakiire, T.; Hayashita, Y.; Kawahara, K. Thymidine phosphorylase levels and dihydropyrimidine dehydrogenase levels in non-small cell lung cancer tissues (2006), Oncol. Rep., 16, 777-780.
[Oberemm 2005] Oberemm, A.; Meckert, C.; Brandenburger, L.; Herzig, A.; Lindner, Y.; Kalenberg, K.; Krause, E.; Ittrich, C.; Kopp-Schneider, A.; Stahlmann, R.; Richter-Reichhelm, H.; Gundert-Remy, U. Differential signatures of protein expression in marmoset liver and thymus induced by single-dose TCDD treatment (2005), Toxicology, 206, 33-48.
[Ogiuchi 2008] Ogiuchi, Y.; Maruoka, Y.; Ando, T.; Kobayashi, M.; Ogiuchi, H. Thymidylate synthase, thymidine phosphorylase and orotate phosphoribosyl transferase levels as predictive factors of chemotherapy in oral squamous cell carcinoma (2008), Acta Histochem. Cytochem., 41, 39-46.
[Jensen 2008] Jensen, S.A.; Vainer, B.; Witton, C.J.; Jorgensen, J.T.; Sorensen, J.B. Prognostic significance of numeric aberrations of genes for thymidylate synthase, thymidine phosphorylase and dihydrofolate reductase in colorectal cancer (2008), Acta Oncol., 47, 1054-1061.
[Ijuin 2007] Ijuin, T.; Nibu, K.; Doi, K.; Inoue, H.; Saitoh, M.; Ohtsuki, N.; Makino, K.; Amatsu, M. Thymidine phosphorylase mRNA level predicts survival of patients with advanced oropharyngeal cancer (2007), Acta Otolaryngol., 127, 305-311.
[Puglisi 2008] Puglisi, F.; Cardellino, G.G.; Crivellari, D.; Di Loreto, C.; Magri, M.D.; Minisini, A.M.; Mansutti, M.; Andreetta, C.; Russo, S.; Lombardi, D.; Perin, T.; Damante, G.; Veronesi, A. Thymidine phosphorylase expression is associated with time to progression in patients receiving low-dose, docetaxel-modulated capecitabine for metastatic breast cancer (2008), Ann. Oncol., 19, 1541-1546.
[Soong 2008] Soong, R.; Shah, N.; Salto-Tellez, M.; Tai, B.C.; Soo, R.A.; Han, H.C.; Ng, S.S.; Tan, W.L.; Zeps, N.; Joseph, D.; Diasio, R.B.; Iacopetta, B. Prognostic significance of thymidylate synthase, dihydropyrimidine dehydrogenase and thymidine phosphorylase protein expression in colorectal cancer patients treated with or without 5-fluorouracil-based chemotherapy (2008), Ann. Oncol., 19, 915-919.
[Andreetta 2008] Andreetta, C.; Puppin, C.; Minisini, A.; Valent, F.; Pegolo, E.; Damante, G.; Di Loreto, C.; Pizzolitto, S.; Pandolfi, M.; Fasola, G.; Piga, A.; Puglisi, F. Thymidine phosphorylase expression and benefit from capecitabine in patients with advanced breast cancer (2008), Ann. Oncol., 20, 265-271.
[Puglisi 2007] Puglisi, F.; Andreetta, C.; Valent, F.; Minisini, A.M.; Rijavec, E.; Russo, S.; Mansutti, M.; Cardellino, G.; Pizzolitto, S.; Di Loreto, C. Anthracyclines and taxanes induce the upregulation of thymidine phosphorylase in breast cancer cells (2007), Anticancer Drugs, 18, 883-888.
[Koizumi 2008] Koizumi, W.; Okayasu, I.; Hyodo, I.; Sakamoto, J.; Kojima, H.; Kojima, H. Prediction of the effect of capecitabine in gastric cancer by immunohistochemical staining of thymidine phosphorylase and dihydropyrimidine dehydrogenase (2008), Anticancer Drugs, 19, 819-824.
[Ogata 2007] Ogata, Y.; Sasatomi, T.; Mori, S.; Matono, K.; Ishibashi, N.; Akagi, Y.; Fukushima, T.; Murakami, H.; Ushijima, M.; Shirouzu, K. Significance of thymidine phosphorylase in metronomic chemotherapy using CPT-11 and doxifluridine for advanced colorectal carcinoma (2007), Anticancer Res., 27, 2605-2611.
[Sakurai 2008] Sakurai, Y.; Yoshida, I.; Kamoshida, S.; Inaba, K.; Isogaki, J.; Komori, Y.; Uyama, I.; Tsutsumi, Y. Changes of gene expression of thymidine phosphorylase, thymidylate synthase, dihydropyrimidine dehydrogenase after the administration of 5-deoxy-5-fluorouridine, paclitaxel and its combination in human gastric cancer xenografts (2008), Anticancer Res., 28, 1593-1602.
[Ikeda 2008] Ikeda, R.; Tajitsu, Y.; Iwashita, K.; Che, X.F.; Yoshida, K.; Ushiyama, M.; Furukawa, T.; Komatsu, M.; Yamaguchi, T.; Shibayama, Y.; Yamamoto, M.; Zhao, H.Y.; Arima, J.; Takeda, Y.; Akiyama, S.; Yamada, K. Thymidine phosphorylase inhibits the expression of proapoptotic protein BNIP3 (2008), Biochem. Biophys. Res. Commun., 370, 220-224.
[Liekens 2007] Liekens, S.; Bronckaers, A.; Perez-Perez, M.J.; Balzarini, J. Targeting platelet-derived endothelial cell growth factor/thymidine phosphorylase for cancer therapy (2007), Biochem. Pharmacol., 74, 1555-1567.
[Pomeisl 2008a] Pomeisl, K.; Holy, A.; Votruba, I.; Pohl, R. Syntheses of N3-substituted thymine acyclic nucleoside phosphonates and a comparison of their inhibitory effect towards thymidine phosphorylase (2008), Bioorg. Med. Chem. Lett., 18, 1364-1367.
[Bartsch 2007] Bartsch, R.; Steger, G.G.; Forstner, B.; Wenzel, C.; Pluschnig, U.; Rizovski, B.; Altorjai, G.; Zielinski, C.C.; Mader, R.M. Expression of thymidine phosphorylase in peripheral blood cells of breast cancer patients is not increased by paclitaxel (2007), BMC Clin. Pharmacol., 7, 7-7.
[Graham-Cole 2007] Graham-Cole, C.L.; Thomas, H.D.; Taylor, G.A.; Newell, D.R.; Melton, R.G.; Hesp, R.; Boddy, A.V. An evaluation of thymidine phosphorylase as a means of preventing thymidine rescue from the thymidylate synthase inhibitor raltitrexed (2007), Cancer Chemother. Pharmacol., 59, 197-206.
[Guarcello 2008] Guarcello, V.; Blanquicett, C.; Naguib, F.N.; El Kouni, M.H. Suppression of thymidine phosphorylase expression by promoter methylation in human cancer cells lacking enzyme activity (2008), Cancer Chemother. Pharmacol., 62, 85-96.
[Saif 2007a] Saif, M.W.; Black, G.; Roy, S.; Bell, D.; Russo, S.; Eloubeidi, M.A.; Steg, A.; Johnson, M.R.; Zelterman, D.; Diasio, R.B. Phase II study of capecitabine with concomitant radiotherapy for patients with locally advanced pancreatic cancer: up-regulation of thymidine phosphorylase (2007), Cancer J., 13, 247-256.
[Layman 2007] Layman, R.M.; Thomas, D.G.; Griffith, K.A.; Smerage, J.B.; Helvie, M.A.; Roubidoux, M.A.; Diehl, K.M.; Newman, L.A.; Sabel, M.S.; Hayman, J.A.; Pierce, L.J.; Hayes, D.F.; Schott, A.F. Neoadjuvant docetaxel and capecitabine and the use of thymidine phosphorylase as a predictive biomarker in breast cancer (2007), Clin. Cancer Res., 13, 4092-4097.
[Chen 2008] Chen, L.C.; Hsueh, C.; Tsang, N.M.; Liang, Y.; Chang, K.P.; Hao, S.P.; Yu, J.S.; Chang, Y.S. Heterogeneous ribonucleoprotein K and thymidine phosphorylase are independent prognostic and therapeutic markers for nasopharyngeal carcinoma (2008), Clin. Cancer Res., 14, 3807-3813.
[Reigan 2008] Reigan, P.; Gbaj, A.; Stratford, I.J.; Bryce, R.A.; Freeman, S. Xanthine oxidase-activated prodrugs of thymidine phosphorylase inhibitors (2008), Eur. J. Med. Chem., 43, 1248-1260.
[Stoebner 2008] Stoebner, P.E.; Le Gallic, L.; Berthe, M.L.; Boulle, N.; Lallemant, B.; Marque, M.; Gaspard, C.; Delfour, C.; Lavabre-Bertrand, T.; Martinez, J.; Meunier, L. Decreased expression of thymidine phosphorylase/platelet-derived endothelial cell growth factor in basal cell carcinomas (2008), Exp. Dermatol., 17, 908-915.
[Jinfeng 2007] Jinfeng, M.; Kimura, W.; Sakurai, F.; Moriya, T.; Mizutani, M.; Hirai, I. Prognostic role of angiogenesis and its correlations with thymidine phosphorylase and p53 expression in ductal adenocarcinoma of the pancreas (2007), Hepatogastroenterology, 54, 1635-1640.
[Hayashi 2008] Hayashi, T.; Kawahara, H.; Kobayashi, S.; Kashiwagi, H.; Hirai, K.; Yanaga, K. Importance of thymidine phosphorylase, dihydropyrimidine dehydrogenase and thymidylate synthase expression at the invasive front of T3 rectal cancer as prognostic factors (2008), Hepatogastroenterology, 55, 403-406.
[Haraguchi 2008] Haraguchi, M.; Komuta, K.; Ueda, T.; Akashi, A.; Minami, S.; Furui, J.; Kanematsu, T. Prognostic significance of the serum thymidine phosphorylase levels in venous blood drainage specimens in patients with colorectal cancer (2008), Hepatogastroenterology, 55, 418-421.
[Kobayashi 2007] Kobayashi, Y.; Wada, Y.; Ohara, T.; Okuda, Y.; Suzuki, N.; Hasegawa, K.; Kiguchi, K.; Ishizuka, B. Enzymatic activities of uridine and thymidine phosphorylase in normal and cancerous uterine cervical tissues (2007), Hum. Cell, 20, 107-110.
[Miyake 2007] Miyake, K.; Imura, S.; Yoshizumi, T.; Ikemoto, T.; Morine, Y.; Shimada, M. Role of thymidine phosphorylase and orotate phosphoribosyltransferase mRNA expression and its ratio to dihydropyrimidine dehydrogenase in the prognosis and clinicopathological features of patients with pancreatic cancer (2007), Int. J. Clin. Oncol., 12, 111-119.
[Ranieri 2007] Ranieri, G.; Grammatica, L.; Patruno, R.; Zito, A.F.; Valerio, P.; Iacobellis, S.; Gadaleta, C.; Gasparini, G.; Ribatti, D. A possible role of thymidine phosphorylase expression and 5-fluorouracil increased sensitivity in oropharyngeal cancer patients (2007), J. Cell. Mol. Med., 11, 362-368.
[Jang 2007] Jang, J.S.; Lee, W.S.; Lee, J.S.; Kim, H.W.; Ko, G.H.; Ha, W.S. The expression of thymidine phosphorylase in cancer-infiltrating inflammatory cells in stomach cancer (2007), J. Korean Med. Sci., 22, S109-S114.
[Nencka 2007] Nencka, R.; Votruba, I.; Hrebabecky, H.; Jansa, P.; Tloustova, E.; Horska, K.; Masojidkova, M.; Holy, A. Discovery of 5-substituted-6-chlorouracils as efficient inhibitors of human thymidine phosphorylase (2007), J. Med. Chem., 50, 6016-6023.
[Honda 2008] Honda, J.; Sasa, M.; Moriya, T.; Bando, Y.; Hirose, T.; Takahashi, M.; Nagao, T.; Tangoku, A. Thymidine phosphorylase and dihydropyrimidine dehydrogenase are predictive factors of therapeutic efficacy of capecitabine monotherapy for breast cancer-preliminary results (2008), J. Med. Invest., 55, 54-60.
[Gunningham 2007] Gunningham, S.P.; Currie, M.J.; Morrin, H.R.; Tan, E.Y.; Turley, H.; Dachs, G.U.; Watson, A.I.; Frampton, C.; Robinson, B.A.; Fox, S.B. The angiogenic factor thymidine phosphorylase up-regulates the cell adhesion molecule P-selectin in human vascular endothelial cells and is associated with P-selectin expression in breast cancers (2007), J. Pathol., 212, 335-344.
[Kocakova 2007] Kocakova, I.; Svoboda, M.; Kubosova, K.; Chrenko, V.; Roubalova, E.; Krejci, E.; Sefr, R.; Slampa, P.; Frgala, T.; Zaloudik, J. Preoperative radiotherapy and concomitant capecitabine treatment induce thymidylate synthase and thymidine phosphorylase mRNAs in rectal carcinoma (2007), Neoplasma, 54, 447-453.
[Mazurek 2008] Mazurek, A.; Kuc, P.; Mazurek-Wadolkowska, E.; Laudanski, T. A role of thymidine phosphorylase and P53 tissue protein expression in biology of endometrial cancer (2008), Neoplasma, 55, 261-265.
[Grierson 2007] Grierson, J.R.; Brockenbrough, J.S.; Rasey, J.S.; Wiens, L.W.; Schwartz, J.L.; Jordan, R.; Vesselle, H. Evaluation of 5-deoxy-5-[F-18]fluorothymidine as a tracer of intracellular thymidine phosphorylase activity (2007), Nucl. Med. Biol., 34, 471-478.
[Pomeisl 2008b] Pomeisl, K.; Holy, A.; Votruba, I. Pyrimidine acyclic nucleoside phosphonates and phosphorylated analogs. Part 2. Syntheses and investigation of their inhibitory effects towards human thymidine phosphorylase (2008), Nucleic Acids Symp. Ser., 52, 657-658.
[Panova 2008a] Panova, N.; Kosiova, I.; Petrova, M.; Vanek, V.; Liboska, R.; Kovackova, S.; Kocalka, P.; Kralikova, S.; Tocik, Z.; Pav, O.; Paces, O.; Rejman, D.; Rosenberg, I. Nucleoside phosphonic acids in thymidine phosphorylase inhibition: structure-activity relationship (2008), Nucleic Acids Symp. Ser., 52, 665-666.
[Pomeisl 2007] Pomeisl, K.; Votruba, I.; Holy, A.; Pohl, R. Syntheses of pyrimidine acyclic nucleoside phosphonates as potent inhibitors of thymidine phosphorylase (PD-ECGF) from SD-lymphoma (2007), Nucleosides Nucleotides Nucleic Acids, 26, 1025-1028.
[Bijnsdorp 2008] Bijnsdorp, I.V.; de Bruin, M.; Laan, A.C.; Fukushima, M.; Peters, G.J. The role of platelet-derived endothelial cell growth factor/thymidine phosphorylase in tumor behavior (2008), Nucleosides Nucleotides Nucleic Acids, 27, 681-691.
[Han 2007] Han, H.S.; Hwang, T.S. Angiogenesis in gastric cancer: importance of the thymidine phosphorylase expression of cancer cells as an angiogenic factor (2007), Oncol. Rep., 17, 61-65.
[Tanikawa 2007] Tanikawa, T.; Waguri-Nagaya, Y.; Kusabe, T.; Aoyama, M.; Asai, K.; Otsuka, T. Gliostatin/thymidine phosphorylase-regulated vascular endothelial growth-factor production in human fibroblast-like synoviocytes (2007), Rheumatol. Int., 27, 553-559.
[Saif 2007b] Saif, M.W.; Juneja, V.; Black, G.; Thronton, J.; Johnson, M.R.; Diasio, R.B. Palmar-plantar erythrodysesthesia in patients receiving capecitabine and intratumor thymidine phosphorylase and dihydropyrimidine dehydrogenase: is there a pharmacologic explanation? (2007), Support. Cancer Ther., 4, 211-218.
[Hua 2007] Hua, D.; Huang, Z.H.; Mao, Y.; Deng, J.Z. Thymidylate synthase and thymidine phosphorylase gene expression as predictive parameters for the efficacy of 5-fluorouracil-based adjuvant chemotherapy for gastric cancer (2007), World J. Gastroenterol., 13, 5030-5034.
[Fujimoto 2007] Fujimoto, K.; Matsumura, Y.; Tani, Y.; Ozono, S.; Hirao, Y.; Okajima, E. Tissue levels of pyrimidine nucleoside phosphorylase activity in human and rodent bladder cancer and normal bladder tissue (2007), Int. J. Urol., 14, 754-759.
[Nakajima 2009] Nakajima, Y.; Madhyastha, R.; Maruyama, M. 2-Deoxy-D-ribose, a downstream mediator of thymidine phosphorylase, regulates tumor angiogenesis and progression (2009), Anticancer Agents Med. Chem., 9, 239-245.
[Loo 2009] Loo, W.T.; Chow, L.W.; Suzuki, T.; Ono, K.; Ishida, T.; Hirakawa, H.; Ohuchi, N.; Sasano, H. Expression of thymidine phosphorylase and dihydropyrimidine dehydrogenase in human breast carcinoma cells and tissues (2009), Anticancer Res., 29, 2525-2530.
[Mitsiki 2009] Mitsiki, E.; Papageorgiou, A.C.; Iyer, S.; Thiyagarajan, N.; Prior, S.H.; Sleep, D.; Finnis, C.; Acharya, K.R. Structures of native human thymidine phosphorylase and in complex with 5-iodouracil (2009), Biochem. Biophys. Res. Commun., 386, 666-670.
[Bronckaers 2009a] Bronckaers, A.; Aguado, L.; Negri, A.; Camarasa, M.J.; Balzarini, J.; Perez-Perez, M.J.; Gago, F.; Liekens, S. Identification of aspartic acid-203 in human thymidine phosphorylase as an important residue for both catalysis and non-competitive inhibition by the small molecule crystallization chaperone 5'-O-tritylinosine (KIN59) (2009), Biochem. Pharmacol., 78, 231-240.
[Jain 2010] Jain, H.V.; Rasheed, R.; Kalman, T.I. The role of phosphate in the action of thymidine phosphorylase inhibitors: implications for the catalytic mechanism (2010), Bioorg. Med. Chem. Lett., 20, 1648-1651.
[Pula 2009] Pula, G.; Mayr, U.; Evans, C.; Prokopi, M.; Vara, D.S.; Yin, X.; Astroulakis, Z.; Xiao, Q.; Hill, J.; Xu, Q.; Mayr, M. Proteomics identifies thymidine phosphorylase as a key regulator of the angiogenic potential of colony-forming units and endothelial progenitor cell cultures (2009), Circ. Res., 104, 32-40.
[Birck 2009] Birck, M.; Clinch, K.; Gainsford, G.; Schramm, V.; Tyler, P. Syntheses of 5-chlorouracils/thymines with 1-[phosphono(methyl/difluoromethyl)]-1,2-unsaturated-moiety-substituted methyl groups at N(1) and human thymidine phosphorylase inhibitory activity (2009), Helv. Chim. Acta, 92, 823-838.
[Miszczak-Zaborska 2008] Miszczak-Zaborska, E.; Kubiak, R.; Bienkiewicz, A.; Bartkowiak, J. The cytosol activity of thymidine phosphorylase in endometrial cancer (2008), J. Exp. Clin. Cancer Res., 27, 64.
[Brockenbrough 2009] Brockenbrough, J.S.; Morihara, J.K.; Hawes, S.E.; Stern, J.E.; Rasey, J.S.; Wiens, L.W.; Feng, Q.; Vesselle, H. Thymidine kinase 1 and thymidine phosphorylase expression in non-small-cell lung carcinoma in relation to angiogenesis and proliferation (2009), J. Histochem. Cytochem., 57, 1087-1097.
[Bakker 2010] Bakker, J.A.; Schlesser, P.; Smeets, H.J.; Francois, B.; Bierau, J. Biochemical abnormalities in a patient with thymidine phosphorylase deficiency with fatal outcome (2010), J. Inherit. Metab. Dis., 33, S139-143.
[Bronckaers 2009b] Bronckaers, A.; Gago, F.; Balzarini, J.; Liekens, S. The dual role of thymidine phosphorylase in cancer development and chemotherapy (2009), Med. Res. Rev., 29, 903-953.
[Chen 2009] Chen, L.C.; Liu, H.P.; Li, H.P.; Hsueh, C.; Yu, J.S.; Liang, C.L.; Chang, Y.S. Thymidine phosphorylase mRNA stability and protein levels are increased through ERK-mediated cytoplasmic accumulation of hnRNP K in nasopharyngeal carcinoma cells (2009), Oncogene, 28, 1904-1915.
[Yue 2012] Yue, H.; Tanaka, K.; Furukawa, T.; Karnik, S.S.; Li, W. Thymidine phosphorylase inhibits vascular smooth muscle cell proliferation via upregulation of STAT3 (2012), Biochim. Biophys. Acta, 1823, 1316-1323.
[Marak 2011] Marak, D.; Otmar, M.; Votruba, I.; Dracinsky, M.; Krecmerova, M. 8-Aza-7,9-dideazaxanthine acyclic nucleoside phosphonate inhibitors of thymidine phosphorylase (2011), Bioorg. Med. Chem. Lett., 21, 652-654.
[Marti 2012] Marti, R.; Lopez, L.C.; Hirano, M. Assessment of thymidine phosphorylase function: measurement of plasma thymidine (and deoxyuridine) and thymidine phosphorylase activity (2012), Methods Mol. Biol., 837, 121-133.
[Thanasai 2010] Thanasai, J.; Limpaiboon, T.; Jearanaikoon, P.; Sripa, B.; Pairojkul, C.; Tantimavanich, S.; Miwa, M. Effects of thymidine phosphorylase on tumor aggressiveness and 5-fluorouracil sensitivity in cholangiocarcinoma (2010), World J. Gastroenterol., 16, 1631-1638.
[Ko 2014] Ko, J.C.; Chiu, H.C.; Syu, J.J.; Jian, Y.J.; Chen, C.Y.; Jian, Y.T.; Huang, Y.J.; Wo, T.Y.; Lin, Y.W. Tamoxifen enhances erlotinib-induced cytotoxicity through down-regulating AKT-mediated thymidine phosphorylase expression in human non-small-cell lung cancer cells (2014), Biochem. Pharmacol., 88, 119-127.
[Bera 2013] Bera, H.; Dolzhenko, A.V.; Sun, L.; Dutta Gupta, S.; Chui, W.K. Synthesis and in vitro evaluation of 1,2,4-triazolo[1,5-a][1,3,5]triazine derivatives as thymidine phosphorylase inhibitors (2013), Chem. Biol. Drug Des., 82, 351-360.
[Deves 2014] Deves, C.; Rostirolla, D.C.; Martinelli, L.K.; Bizarro, C.V.; Santos, D.S.; Basso, L.A. The kinetic mechanism of human thymidine phosphorylase - a molecular target for cancer drug development (2014), Mol. Biosyst., 10, 592-604.
[Tozer 2019] Tozer, T.; Heale, K.; Manto Chagas, C.; de Barros, A.L.B.; Alisaraie, L. Interdomain twists of human thymidine phosphorylase and its active-inactive conformations binding of 5-FU and its analogues to human thymidine phosphorylase versus dihydropyrimidine dehydrogenase (2019), Chem. Biol. Drug Des., 94, 1956-1972 .
[Bajaj 2018] Bajaj, S.; Roy, P.P.; Singh, J. Synthesis, thymidine phosphorylase inhibitory and computational study of novel 1,3,4-oxadiazole-2-thione derivatives as potential anticancer agents (2018), Comput. Biol. Chem., 76, 151-160 .
[Bera 2016] Bera, H.; Chigurupati, S. Recent discovery of non-nucleobase thymidine phosphorylase inhibitors targeting cancer (2016), Eur. J. Med. Chem., 124, 992-1003 .
[Zhao 2018] Zhao, S.; Li, K.; Jin, Y.; Lin, J. Synthesis and biological evaluation of novel 1-(aryl-aldehyde-oxime)uracil derivatives as a new class of thymidine phosphorylase inhibitors (2018), Eur. J. Med. Chem., 144, 41-51 .
[Tampellini 2018] Tampellini, M.; Bironzo, P.; Di Maio, M.; Scagliotti, G.V. Thymidine phosphorylase the unforeseen driver in colorectal cancer treatment? (2018), Future Oncol., 14, 1223-1231 .
[Oh 2019] Oh, T.; El Kouni, M.H. Kinetics mechanism and regulation of native human hepatic thymidine phosphorylase (2019), Int. J. Biochem. Cell Biol., 110, 122-129 .
[de Moura Sperotto 2019] de Moura Sperotto, N.D.; Deves Roth, C.; Rodrigues-Junior, V.S.; Ev Neves, C.; Reisdorfer Paula, F.; da Silva Dadda, A.; Bergo, P.; Freitas de Freitas, T.; Souza Macchi, F.; Moura, S.; Duarte de Souza, A.P.; Campos, M.M.; Valim Bizarro, C.; Santos, D.S.; Basso, L.A.; Machado, P. Design of novel inhibitors of human thymidine phosphorylase synthesis, enzyme inhibition, in vitro toxicity, and impact on human glioblastoma cancer (2019), J. Med. Chem., 62, 1231-1245 .
[Oh 2018] Oh, T.; El Kouni, M.H. Distinct substrate specificity and physicochemical characterization of native human hepatic thymidine phosphorylase (2018), PLoS ONE, 13, e0202826 .
[Zaman 2019b] Zaman, K.; Rahim, F.; Taha, M.; Wadood, A.; Shah, S.A.A.; Ahmed, Q.U.; Zakaria, Z.A. Synthesis of new isoquinoline-base-oxadiazole derivatives as potent inhibitors of thymidine phosphorylase and molecular docking study (2019), Sci. Rep., 9, 16015 .
[Bajaj 2021] Bajaj, S.; Kumar, M.S.; Tinwala, H.; Yc, M. Design, synthesis, modelling studies and biological evaluation of 1,3,4-oxadiazole derivatives as potent anticancer agents targeting thymidine phosphorylase enzyme (2021), Bioorg. Chem., 111, 104873.
[Li 2020] Li, S.; Yang, H.; Li, K.; Fan, G.; Deng, L.; Xu, C. Thymidine phosphorylase promotes angiogenesis and tumour growth in intrahepatic cholangiocarcinoma (2020), Cell Biochem. Funct., 38, 743-752.
[Li 2021] Li, W.; Yue, H. Thymidine phosphorylase is increased in COVID-19 patients in an acuity-dependent manner (2021), Front. Med., 8, 653773.